Relations of Homo sapiens SCFD1 in PhosphoSitePlus, through Pathway Commons

SCFD1 has its phosphorylation controlled by PRKAA1 [PMID 18669648, 18691976, 19413330, 19415658, 19651622, 19664994 and 33 more].